# 2-Deoxy-5-keto-D-gluconic acid
KEGG compound C06892
Also called: DKH; 5-Dehydro-2-deoxy-D-gluconate; 2-Deoxy-D-threo-hex-5-ulosonic acid

[Properties]
  Formula: C6H10O6
  Exact mass: 178.0477
  Mol weight: 178.14

[Reactions]
  2-Deoxy-5-keto-D-gluconic acid + ATP <=> 2-Deoxy-5-keto-D-gluconic acid 6-phosphate + ADP (R05661, EC 2.7.1.92)
  5-Deoxy-D-glucuronate <=> 2-Deoxy-5-keto-D-gluconic acid (R08503, EC 5.3.1.30)

[Pathways]
  Inositol phosphate metabolism (map00562)
  Metabolic pathways (map01100)
  Microbial metabolism in diverse environments (map01120)

[Cross-references]
  PubChem: 9109
  ChEBI: 27972
  NIKKAJI: J2.369.909E
